MNXR168034: reaction in the MetaNetX namespace

Reaction: 1-O-(9Z-octadecenyl)-sn-glycero-3-phosphate + H(+) + choline = 1-O-(9Z-octadecenyl)-sn-glycero-3-phosphocholine + H2O
Mass and charge balanced.
Compounds:
- 1-O-(9Z-octadecenyl)-sn-glycero-3-phosphate (MNXM146046; chebi:78402), C21H41O6P, charge -2, SMILES CCCCCCCC/C=C\CCCCCCCCOC[C@@H](O)COP(=O)([O-])[O-]
- H(+) (MNXM1; mnx:PROTON), H, charge 1, SMILES [H+]
- choline (MNXM90; chebi:15354), C5H14NO, charge 1, SMILES C[N+](C)(C)CCO
- 1-O-(9Z-octadecenyl)-sn-glycero-3-phosphocholine (MNXM32963; chebi:64396), C26H54NO6P, charge 0, SMILES CCCCCCCC/C=C\CCCCCCCCOC[C@@H](O)COP(=O)([O-])OCC[N+](C)(C)C
- H2O (WATER; mnx:WATER), H2O, charge 0, SMILES [H]O[H]

The same reaction in each source database:
- Rhea 41684: 1-O-(9Z-octadecenyl)-sn-glycero-3-phosphocholine + H2O = 1-O-(9Z-octadecenyl)-sn-glycero-3-phosphate + choline + H(+)
